H2A histones
Organism: Homo sapiens
Source: HGNC, mainclass

Members (21):
H2AB1, H2AB3, H2AC1, H2AC12, H2AC14, H2AC15, H2AC18, H2AC20, H2AC21, H2AC25, H2AC4, H2AC6, H2AC7, H2AJ, H2AL3, H2AP, H2AX, H2AZ1, H2AZ2, MACROH2A1, MACROH2A2